A biochemical reaction

[Equation]
ATP + Urea + HCO3- <=> ADP + Orthophosphate + Urea-1-carboxylate

[Compounds]
  ATP (C00002, C10H16N5O13P3)
  ADP (C00008, C10H15N5O10P2)
  Orthophosphate (C00009, H3PO4)
  Urea (C00086, CH4N2O)
  HCO3- (C00288, HCO3)
  Urea-1-carboxylate (C01010, C2H4N2O3)

[Substrate-product pairs]
  ATP / ADP (RC00002)
  Urea / Urea-1-carboxylate (RC00378)

[Pathways]
  Arginine biosynthesis (map00220)
  Atrazine degradation (map00791)
  Metabolic pathways (map01100)
  Biosynthesis of secondary metabolites (map01110)

This reaction is urea:carbon-dioxide ligase (ADP-forming).
KEGG reaction R00774

[Enzymes]
  urea carboxylase (EC 6.3.4.6)

[Orthologs]
  urea/guanidine carboxylase (uca, K01941)
  urea carboxylase / allophanate hydrolase (DUR1, K14541): budding yeast DUR12

[Cross-references]
  RHEA: 20899
